MNXR145749: Nitrous oxide exchange

Reaction: nitrous oxide (MNXM738430) [side 1] = nitrous oxide (MNXM738430) [side 2]
Mass and charge balanced. Transport between compartments.
Compounds:
- nitrous oxide (MNXM738430; chebi:17045), N2O, charge 0, SMILES N#[N+][O-]

The same reaction in each source database:
- BiGG EX_n2o_e (Nitrous oxide exchange): Nitrous oxide [model boundary] = Nitrous oxide [extracellular]
- BiGG N2Otex (Nitrious oxide transport via diffusion (extracellular to periplasm)): Nitrous oxide [periplasm] = Nitrous oxide [extracellular]
- BiGG N2Otpp (Nitrious oxide transport (diffusion)): Nitrous oxide [cytosol] = Nitrous oxide [periplasm]
- ModelSEED rxn08966 (nitrious oxide transport via diffusion (extracellular to periplasm); N2Otex; Nitrous oxide transport via diffusion; nitrious oxide transport (diffusion); nitrious oxide transport via diffusion): Nitrous oxide [inside] = Nitrous oxide [outside]
- ModelSEED rxn08967 (nitrious oxide transport (diffusion); N2Otpp; Nitrous oxide transport via diffusion; nitrious oxide transport via diffusion): Nitrous oxide [outside] = Nitrous oxide [inside]
- ModelSEED rxn30495 (Nitrous oxide transport via diffusion; N2Otd; nitrious oxide transport (diffusion); nitrious oxide transport via diffusion): Nitrous oxide [outside] = Nitrous oxide [inside]
